Pathway figure: Effects of E2 and STX on hypothalamic POMC and NPY/AgRP neurons
Paper: Minireview: Neural Signaling of Estradiol in the Hypothalamus. Martin J. Kelly, et al. Mol Endocrinol. 2015 May;29(5):645-657. PMC4415204, F3

Caption: Effects of E2 and STX on hypothalamic POMC and NPY/AgRP neurons. Summary of how E2 excites POMC neurons and inhibits NPY/AgRP neurons via a Gαq-mER-mediated signaling pathway to regulate metabolism (A). Activation of the Gαq pathway attenuates the coupling of the GABAB receptor to GIRK channel activation in POMC neurons, thereby increasing the excitability, but enhances the GABAB receptor activation of GIRK channels in NPY/AgRP neurons, thereby decreasing their excitability. In NPY/AgRP neurons, ERα is also associated with the membrane, and its activation leads to attenuation of the GABAB receptor coupling to GIRK channels (B), which is hypothesized to be involved in the control of reproduction (see text for more details).
